MNXR139830: hydroxylamine oxidase (cytochrome)

Reaction: nitrite (MNXM107) + 2 Ferricytochrome c (MNXM731952) + H2O (WATER) = H(+) (MNXM1) + nitroxyl (MNXM726496) + 2 Ferrocytochrome c (MNXM731957) + O2 (MNXM735438)
Mass and charge balanced.
Compounds:
- nitrite (MNXM107; chebi:16301), NO2, charge -1, SMILES O=N[O-]
- Ferricytochrome c (MNXM731952; keggC:C00125), C42H44FeN8O8S2*4, charge 1, SMILES [*]NC(=O)[C@H](CSC(C)C1=C(C)/C2=C/C3=C(C(C)SC[C@H](NC([*])=O)C(=O)N[*])C(C)=C4/C=C5\N=C(/C=C6C(/CCC(=O)O)=C(C)/C(=C/C1=N2)N/6[Fe+]N43)C(CCC(=O)O)=C5C)NC([*])=O
- H2O (WATER; mnx:WATER), H2O, charge 0, SMILES [H]O[H]
- H(+) (MNXM1; mnx:PROTON), H, charge 1, SMILES [H+]
- nitroxyl (MNXM726496; chebi:84879), HNO, charge 0, SMILES [H]N=O
- Ferrocytochrome c (MNXM731957; keggC:C00126), C42H44FeN8O8S2*4, charge 0, SMILES [*]NC(=O)[C@H](CSC(C)C1=C(C)/C2=C/C3=C(C(C)SC[C@H](NC([*])=O)C(=O)N[*])C(C)=C4/C=C5\N=C(/C=C6C(/CCC(=O)O)=C(C)/C(=C/C1=N2)N/6[Fe]N43)C(CCC(=O)O)=C5C)NC([*])=O
- O2 (MNXM735438; chebi:15379), O2, charge 0, SMILES O=O
EC numbers: 1.7.3.6 (hydroxylamine oxidase (cytochrome))

The same reaction in each source database:
- KEGG R10914: Nitroxyl + 2 Ferrocytochrome c + Oxygen + H+ <=> Nitrite + 2 Ferricytochrome c + H2O
